A KEGG ortholog group

Reactions catalysed
- CTP + D-Glucose 1-phosphate <=> Diphosphate + CDP-glucose (R00956)

Pathways
- Starch and sucrose metabolism (map00500)
- Amino sugar and nucleotide sugar metabolism (map00520)
- O-Antigen nucleotide sugar biosynthesis (map00541)
- Metabolic pathways (map01100)
- Biosynthesis of nucleotide sugars (map01250)

Modules
- CDP-Tyv biosynthesis, Glc-1P => CDP-Par => CDP-Tyv (M01029)
- CDP-Abe biosynthesis, Glc-1P => CDP-Abe (M01030)
- CDP-Asc biosynthesis, Glc-1P => CDP-Asc (M01031)

Functional classification
- Enzymes > 2. Transferases > 2.7  Transferring phosphorus-containing groups > 2.7.7  Nucleotidyltransferases > 2.7.7.33  this ortholog

The ortholog described above: glucose-1-phosphate cytidylyltransferase
KEGG ortholog K00978
Symbol: rfbF
EC: 2.7.7.33

Genes in model organisms
- Bacillus subtilis subsp. subtilis 168: yfnH
- Synechocystis sp. PCC 6803: rfbF

Cross-references
- COG: COG1208
- GO: 0047343

References
- Jiang XM et al. Structure and sequence of the rfb (O antigen) gene cluster of Salmonella serovar typhimurium (strain LT2). Mol Microbiol 5:695-713 (1991) PMID:1710759
